# UDP-D-xylose:beta-D-glucoside alpha-1,3-D-xylosyltransferase
KEGG ortholog K13676
Symbol: GXYLT
EC: 2.4.2.42

Reactions catalysed
UDP-D-xylose + G13051 <=> UDP + G03532 (R09290)

Pathways
Other types of O-glycan biosynthesis (map00514)

Functional classification
KEGG Orthology (KO) > Brite Hierarchies > Protein families: metabolism > Glycosyltransferases
Enzymes > 2. Transferases > 2.4  Glycosyltransferases > 2.4.2  Pentosyltransferases > 2.4.2.42  UDP-D-xylose:beta-D-glucoside alpha-1,3-D-xylosyltransferase
Glycosyltransferases > Glycan extension > O-Glycan
Glycosyltransferase reactions [br08203.html] > Xylosyltransferase reactions

Genes in model organisms
Homo sapiens (human): GXYLT1, GXYLT2
Mus musculus (house mouse): Gxylt1, Gxylt2
Drosophila melanogaster (fruit fly): shams
Rattus norvegicus (rat): Gxylt1, Gxylt2
Danio rerio (zebrafish): gxylt1a, gxylt1b, gxylt2

Cross-references
GO: 0140563
CAZy: GT8

References
Sethi MK et al. Identification of glycosyltransferase 8 family members as xylosyltransferases acting on O-glucosylated notch epidermal growth factor repeats. J Biol Chem 285:1582-6 (2010) PMID:19940119
